Target: UTP11
Organism: Homo sapiens
Identifier: Q9Y3A2
Protein name: Probable U3 small nucleolar RNA-associated protein 11

Regulation collected from pathway and interaction resources:
AR (Androgen receptor) regulates transcription of UTP11 [HTRIdb; PMID 20610535]

Intercellular roles and location: ecm, extracellular, intracellular